Possible Homo sapiens genes, matched automatically to the figure's text: MDM4, MDM2, BAX, DDB2, FANCC, GADD45A, SCO2, LIF, CDC25C, GPX1, SESN1, SESN2, TIGAR, TP53INP1, FAS, MSH2, XPC, PERP

Caption: Activated by a wide variety of different tresses, including oncogene activation (sensed by p14Arf), telomere dysfunction, and DNA damage, p53 transcriptionally induces a broad spectrum of genes implicated in apoptosis, cell cycle progression, DNA repair, autophagy, metabolism, antioxidant signaling, angiogenesis, and fertility. In addition, p53 interacts with Bcl-2 family proteins, and mitochondrial membranes to induce mitochondrial outer membrane permeabilization (MOMP), to trigger cytochrome c release and subsequent caspase activation. Importantly, p53 is regulated by the E3 ubiquitin ligases Mdm2, and Mdm4. Importantly, cytoplasmic and nuclear functions of p53 are intertwined, as Mdm2, a p53 transcriptional target, promotes mitochondrial localization of of p53 through mono-ubiquitination [], and p53-induced PUMA can release Bax and/or p53 from inhibitory Bax/Bcl-xL and p53/Bcl-xL complexes, to trigger MOMP.
Paper: Targeting the p53 signaling pathway in cancer therapy - The promises, challenges, and perils. Alexander H. Stegh. Expert Opin Ther Targets. 2012 Jan;16(1):67-83. PMC3291789, Figure 1
Pathway figure: Targeting the p53 signaling pathway in cancer therapy - The promises, challenges, and perils
